Mrps16 (MGI:MGI:1913492)
GO-CAM causal activity model. Organism: Mus musculus.

Other statements:
- Mrps16 (located in mitochondrion (part of brain)) [high throughput direct assay: PMID 14651853]
- Mrps16 (located in mitochondrion (part of liver)) [high throughput direct assay: PMID 14651853]
- Mrps16 (located in mitochondrion (part of metanephros)) [high throughput direct assay: PMID 14651853]
- Mrps16 (located in mitochondrion) [high throughput direct assay: PMID 18614015]